# S-adenosyl-L-homocysteine:norgalanthamine N-methyltransferase
KEGG reaction R08441

## Equation
Norgalanthamine + S-Adenosyl-L-methionine <=> Galanthamine + S-Adenosyl-L-homocysteine

## Compounds
  S-Adenosyl-L-methionine (C00019, C15H22N6O5S)
  S-Adenosyl-L-homocysteine (C00021, C14H20N6O5S)
  Galanthamine (C08526, C17H21NO3)
  Norgalanthamine (C12173, C16H19NO3)

## Substrate-product pairs
  S-Adenosyl-L-methionine / S-Adenosyl-L-homocysteine (RC00003)
  Galanthamine / Norgalanthamine (RC02248)

## Pathways
  Isoquinoline alkaloid biosynthesis (map00950)
  Biosynthesis of secondary metabolites (map01110)

## Enzymes
  (EC 2.1.1.-)
